Relations of Homo sapiens RHNO1 in Comparative Toxicogenomics Database, through Pathway Commons
Gene-to-gene relations here were derived automatically, often by joining two papers through a shared chemical. They need not mean that one gene acts on the other.

RHNO1 has its expression controlled by NOG [PMID 27188386].
RHNO1 is affected by 17beta-estradiol [PMID 19167446]; CH-223191 [PMID 28655636]; Copper [PMID 20971185]; Enterolactone [PMID 19167446]; Resveratrol [PMID 19167446]; aflatoxin B1 [PMID 22100608]; all-trans-retinoic acid [PMID 33167477]; azathioprine [PMID 22623647]; benzo[a]pyrene [PMID 32234424]; benzo[a]pyrene diol epoxide I [PMID 20382639]; cisplatin [PMID 27392435]; copper(II) sulfate [PMID 19549813]; coumestrol [PMID 19167446]; cyclosporin A [PMID 20106945]; diallyl trisulfide [PMID 34995734]; dorsomorphin [PMID 27188386]; doxorubicin [PMID 29803840]; hydrogen peroxide [PMID 18951874]; ketoconazole [PMID 36621641]; leflunomide [PMID 28988120]; methyl methanesulfonate [PMID 23649840]; methylmercury chloride [PMID 28001369]; phenylmercury acetate [PMID 26272509, 27188386]; sodium arsenite [PMID 29301061]; sodium dodecyl sulfate [PMID 31734321].
RHNO1 is affected by sunitinib [PMID 31533062]; theophylline [PMID 18951874]; trichostatin A [PMID 24935251, 26272509, 27188386, 28542535]; valproic acid [PMID 23179753, 24935251, 26272509, 27188386, 28001369].